Pathway: N(7)-methylguanine-tRNA biosynthesis
Organism: Podospora anserina (strain S / ATCC MYA-4624 / DSM 980 / FGSC 10383) (Pleurage anserina)

Class: tRNA modification

Member: tRNA (guanine-N(7)-)-methyltransferase, gene TRM8 (Pa_4_8250), UniProt B2AR91, EC 2.1.1.33
  guanosine(46) in tRNA + S-adenosyl-L-methionine = N(7)-methylguanosine(46) in tRNA + S-adenosyl-L-homocysteine [RHEA:42708]
  Location: Nucleus
  Function: Catalyzes the formation of N(7)-methylguanine at position 46 (m7G46) in tRNA.
  Evidence for the pathway: by sequence model
